Category: CACNG
Organism: Homo sapiens
Source: UniProt family, subfamily

Members (9):
1. CACNG1, CACNG2, CACNG3, CACNG4, CACNG5, CACNG6, CACNG7, CACNG8, TMEM37